Protein complexes predicted from mass spectrometry experiments, hu.MAP 3.0, confidence level 2 of 6 (1 is the highest)
Organism: Homo sapiens

Complex 06029.1: SERPIND1, FGF4
Complex 06030.1: VDAC1, VDAC2
Complex 06031.1: GPKOW, BUD13
Complex 06032.1: DPP8, COA7
Complex 06033.1: TMF1, NAV2, KXD1, PSMC3IP
Complex 06034.1: NDUFAB1, LYRM7, ETFRF1
Complex 06035.1: ST8SIA3, SUSD2
Complex 06036.1: C8A, CCR1, INPP1, Q71DI3, EPHX3, CWH43
Complex 06037.1: HOXD3, CTH
Complex 06038.1: Q6GMV1, ANKK1, MAPK15, ESRP2
Complex 06039.1: ZNF19, TRIM39
Complex 06040.1: CBX4, RING1, PCGF3, BCORL1, BCOR, YAF2, KDM2B, RNF2, FBRS, CBX8
Complex 06041.1: CLEC12B, PKDCC, GPC2, TP53I13, COQ2, RFNG
Complex 06042.1: PCF11, PHLDA2, TSEN54, TSEN2, TSEN15, CLP1, TSEN34
Complex 06043.1: MRPS12, NOA1, AURKAIP1
Complex 06044.1: H1-5, IFI16, SND1
Complex 06045.1: LDHC, LDHAL6A
Complex 06046.1: PPL, CALML3, EPPK1, POF1B, PKP3
Complex 06047.1: CTDSP2, CTDSPL, TBC1D4, GPA33
Complex 06048.1: CSF3, PTPRJ, CSPG4, MRC2, LNPEP
Complex 06049.1: NPAS3, ABCC12
Complex 06050.1: DDHD1, MCRS1, KANSL2
Complex 06051.1: PDGFRA, ST8SIA6, SEMA3F, PACS1, NDNF, ADAMTS19
Complex 06052.1: AGBL2, NUDT5
Complex 06053.1: C8A, CCR1, INPP1, EPHX3, CWH43, PLCXD1
Complex 06054.1: HNRNPH1, HNRNPF, HNRNPH2, TARDBP
Complex 06055.1: NAA10, IRF5, NAA11, NAA50, HYPK
Complex 06056.1: GLB1L3, ZYG11B
Complex 06057.1: MYH3, HIF1A
Complex 06058.1: ZNRD2, TNK1, DUSP5, SH3RF2, PIF1, PLEK2
Complex 06059.1: ACSM3, PARG, SPSB4, SPSB1, TTC1, SH2B1, SACS
Complex 06060.1: MYH11, DOC2A
Complex 06061.1: MCM4, MCM7, MCM2, MCM6, MCMBP
Complex 06062.1: XDH, MTRFR
Complex 06063.1: PPIAL4G, ABCC2, CACNG2
Complex 06064.1: TUBB1, TCP11L1, COA3
Complex 06065.1: SH2B2, IRF6, PRPS2, ELF2, ACSS2
Complex 06066.1: DAB2IP, ANKS1B
Complex 06067.1: PI3, PPP2R2B, IER5L, ATOSB
Complex 06068.1: PTER, TEKT2
